his-44 (WB:WBGene00001918)
Organism: Caenorhabditis elegans
Type: Gene Ontology causal activity model

Annotated activities:
- his-11 acts in innate immune response [expression pattern: PMID 16968778]